Complex: THRB-TRIP4 complex
Species: Homo sapiens
Database: CORUM
Description: Formation of the THRB-TRIP4 complex is ligand-dependent.
Synonyms: THRB-ASC1 complex
Functions: nucleus; positive regulation of DNA-templated transcription; cellular response to thyroid hormone stimulus
Drugs: Using luciferase reporter gene experiments in CV-1 cells, it was shown that liothyronine (T3) increases the activity of the THRB-TRIP4 complex (PMID: 10454579).
Cell line: HeLa cells
Purification: gst pull down
Reference: PMID 10454579

Subunits (2):
- THRB (thyroid hormone receptor beta): Thyroid hormone receptor beta
- TRIP4 (thyroid hormone receptor interactor 4): Activating signal cointegrator 1
